RHEA:52376: sesamin methylene transferase

Enzyme classification: EC 2.1.5.1, sesamin methylene transferase
Equation: (+)-sesamin monocatechol + (6S)-5,6,7,8-tetrahydrofolyl-(gamma-L-Glu)(n) = (+)-sesamin dicatechol + (6R)-5,10-methylenetetrahydrofolyl-(gamma-L-Glu)(n)
Left side:
- (+)-sesamin monocatechol: CHEBI:136542; formula C19H18O6, charge 0; SMILES Oc1ccc([C@H]2OC[C@H]3[C@@H]2CO[C@@H]3c2ccc3c(c2)OCO3)cc1O
- (6S)-5,6,7,8-tetrahydrofolyl-(gamma-L-Glu)(n): POLYMER:14738; formula C14H15N6O3(C5H6NO3)n, charge (-1)(-1)n; polymer of CHEBI:141005
Right side:
- (+)-sesamin dicatechol: CHEBI:136543; formula C18H18O6, charge 0; SMILES Oc1ccc([C@H]2OC[C@H]3[C@@H]2CO[C@@H]3c2ccc(O)c(O)c2)cc1O
- (6R)-5,10-methylenetetrahydrofolyl-(gamma-L-Glu)(n): POLYMER:13257; formula C15H15N6O3(C5H6NO3)n, charge (-1)(-1)n; polymer of CHEBI:136572
Status: approved, chemically balanced.
Cross-references: MetaCyc RXN-18466; KEGG R11956

Enzymes curated in Swiss-Prot (1 proteins, 1 organisms):
- Sinomonas sp. (strain No.22): sesA, Sesamin methylene transferase (A0A1J1EM40; experimental; PMID:27444012)

Literature: PMID:27444012
